Relations of Homo sapiens FTSJ3 in Comparative Toxicogenomics Database, through Pathway Commons
This database curates links between chemicals and genes. Its gene-to-gene pairs are inferred by rule, often only because both genes are linked to the same chemical, so the cited papers may not show a direct effect.

FTSJ3 has its expression controlled by FGF2 [PMID 37664457]; INS [PMID 28628672].
FTSJ3 has its state changed by OGA.
FTSJ3 is affected by 3-isobutyl-1-methyl-7H-xanthine [PMID 28628672]; 4,4'-sulfonyldiphenol [PMID 28628672, 31945527]; CGP 52608 [PMID 28238834]; FR900359 [PMID 37730182]; Resveratrol [PMID 23557933]; aflatoxin B1 [PMID 27153756]; alpha phellandrene [PMID 25075043]; benzo[a]pyrene [PMID 27901495]; bisphenol A [PMID 37567409]; cadmium atom [PMID 35301059, 37325564]; caffeine [PMID 35688186]; coumarin [PMID 35688186]; dexamethasone [PMID 28628672]; enzyme inhibitor [PMID 23301498]; indometacin [PMID 28628672]; ivermectin [PMID 32959892]; lead(0) [PMID 28903495]; nickel atom [PMID 23195993]; quercetin [PMID 35688186]; ribonucleotide; sodium arsenite [PMID 34032870]; valproic acid [PMID 17292431, 25979313, 29154799].
FTSJ3 is in a complex with RORA.